(R)-pantothenate biosynthesis in Crocosphaera subtropica (strain ATCC 51142 / BH68) (Cyanothece sp. (strain ATCC 51142))

Class: Cofactor biosynthesis

Sub-pathway: beta-alanine from L-aspartate
Step 1 of 1: Aspartate 1-decarboxylase, gene panD (cce_0940), UniProt B1WSW1, EC 4.1.1.11
  L-aspartate + H(+) = beta-alanine + CO2 [RHEA:19497]
  Cofactors: pyruvate
  Location: Cytoplasm
  Evidence for the pathway: by sequence model
